Kinetic measurements of one enzymatic reaction
Arabidopsis thaliana: With NAD(+) or NADP(+) as acceptor (EC 1.1.1), AKR4C9 (Q0PGJ6). Source: Characterization of two novel aldo-keto reductases from Arabidopsis: expression patterns, broad substrate specificity, and an open active-site structure suggest a role in toxicant metabolism following stress (PMID 19616008).
  reverse direction; rate law Michaelis-Menten; recombinant; pH 7, 25 °C; kcat/Km(3-Hydroxybenzaldehyde) 4217 M^-1 s^-1, concentration(NADPH) 0.00015 M, Km(3-Hydroxybenzaldehyde) 0.000261 ± 6.5e-05 M, kcat 1.1 ± 0.1167 s^-1

Reaction: NADP+ + 3-Hydroxybenzyl alcohol <-> H+ + NADPH + 3-Hydroxybenzaldehyde (SABIO-RK)
Pathways: Degradation of aromatic compounds; Microbial metabolism in diverse environments; Toluene degradation
KEGG Reaction: R04136
MetaNetX Reaction: MNXR108681
Rhea Reaction: 22340
MetaCyc Reaction: 1.1.1.97-RXN